eponemycin biosynthetic gene cluster from Streptomyces hygroscopicus (MIBiG BGC0000345)

Organism: Streptomyces hygroscopicus (NCBI taxon 1912)
Biosynthetic class: NRPS, Type I; PKS, Type I
Locus: KF647220.1. Evidence linking the locus to the compound: Heterologous expression
Annotation: completeness complete, quality questionable.

Compounds
eponemycin: C20H34N2O6, 398.2417 Da; SMILES CC(C)CCCCC(=O)NC(CO)C(=O)N[C@@H](CC(=C)C)C(=O)[C@]1(CO1)CO; bioactivity: antiprotozoal, cytotoxic, inhibitor; database ids pubchem:196802

Genes, in cluster order
AHB38502.1 (73 aa, + strand): transposase
epnA (AHB38503.1; 106 aa, + strand): LuxR-like transcriptional regulator. role: regulation
epnB (AHB38504.1; 259 aa, + strand): thioesterase. predicted role: biosynthetic, additional; domain order Thioesterase
epnC (AHB38505.1; 285 aa, + strand): proteasome beta-subunit. role: resistance/immunity
epnD (AHB38506.1; 349 aa, + strand): ketosynthase III. predicted role: biosynthetic, additional; domains fabH
epnE (AHB38507.1; 80 aa, + strand): acyl carrier protein. predicted role: biosynthetic, additional; domain order PP-binding
epnF (AHB38508.1; 599 aa, + strand): acyl-CoA dehydrogenase. role: tailoring; domains Acyl-CoA_dh_N, Acyl-CoA_dh_M, Acyl-CoA_dh_1
epnG (AHB38515.1; 2137 aa, + strand): non-ribosomal peptide synthetase. role: scaffold biosynthesis; domain order Condensation_LCL - AMP-binding - PCP - Condensation_LCL - AMP-binding - PCP
epnH (AHB38509.1; 2020 aa, + strand): polyketide synthase. role: scaffold biosynthesis; domain order PKS_KS(Hybrid-KS) - PKS_AT - cMT - PCP
epnI (AHB38510.1; 431 aa, + strand): cytochrome P450. role: tailoring; domains p450
epnJ (AHB38511.1; 658 aa, + strand): adenylation-thiolation bidomain. predicted role: biosynthetic; domain order AMP-binding - PCP
epnK (AHB38512.1; 401 aa, + strand): cytochrome P450. role: tailoring; domains p450
epnL (AHB38513.1; 95 aa, + strand): EpnL
AHB38514.1 (276 aa, + strand): transposase

Assembly line
Modules named Unk have no recorded position, so they may be out of order or listed twice.
Module Unk01 on epnJ (NRPS type1): adenylation selecting leucine [Sequence-based prediction]
Module 1 on epnG (NRPS type1): condensation (LCL) - adenylation selecting serine [Sequence-based prediction]
Module 2 on epnG (NRPS type1): condensation (LCL) - adenylation selecting leucine
Module 3 on epnH (PKS modular): ketosynthase - acyltransferase - methyltransferase - ACP

References: PMID 24168704, PMID 2106503, PMID 10383134